RHEA:75299: Lyases; Carbon-nitrogen lyases; Other carbon-nitrogen lyases

Enzyme classification: EC 4.3.99.6, Lyases; Carbon-nitrogen lyases; Other carbon-nitrogen lyases
Equation: NAD(+) = 2'cADPR + nicotinamide + H(+)
Left side:
- NAD(+) [NAD(1−)]: CHEBI:57540; formula C21H26N7O14P2, charge -1; SMILES NC(=O)c1ccc[n+]([C@@H]2O[C@H](COP(=O)([O-])OP(=O)([O-])OC[C@H]3O[C@@H](n4cnc5c(N)ncnc54)[C@H](O)[C@@H]3O)[C@@H](O)[C@H]2O)c1
Right side:
- 2'cADPR [1''-2' glycocyclic ADP-β-D-ribose(2−)]: CHEBI:194248; formula C15H19N5O13P2, charge -2; SMILES Nc1ncnc2c1ncn2[C@@H]1O[C@@H]2COP(=O)([O-])OP(=O)([O-])OC[C@H]3O[C@@H](O[C@@H]1[C@@H]2O)[C@H](O)[C@@H]3O
- nicotinamide: CHEBI:17154; formula C6H6N2O, charge 0; SMILES NC(=O)c1cccnc1
- H(+) [hydron]: CHEBI:15378; formula H, charge 1; SMILES [H+]
Reaction SMILES (left to right): NC(=O)C1=CC=C[N+]([C@@H]2O[C@H](COP(=O)([O-])OP(=O)([O-])OC[C@H]3O[C@@H](N4C=NC5=C4N=CN=C5N)[C@H](O)[C@@H]3O)[C@@H](O)[C@H]2O)=C1>>NC1=NC=NC2=C1N=CN2[C@@H]1O[C@@H]2COP(=O)([O-])OP(=O)([O-])OC[C@H]3O[C@@H](O[C@@H]1[C@@H]2O)[C@H](O)[C@@H]3O.NC(=O)C1=CC=CN=C1.[H+]
Status: approved, chemically balanced.

Enzymes curated in Swiss-Prot (9 proteins, 9 organisms):
- Acinetobacter baumannii (strain 1295743): J512_3302, 2' cyclic ADP-D-ribose synthase AbTIR (A0A009IHW8; physiological direction left-to-right; experimental; PMID:36048923)
- Bacteroides thetaiotaomicron: Btheta7330_00630, 2' cyclic ADP-D-ribose synthase BtTIR (A0A0P0FGV9; physiological direction left-to-right; experimental; PMID:36048923)
- Linum usitatissimum (Flax) (Linum humile): L6, Disease resistance protein L6 (Q40253; physiological direction left-to-right; experimental; PMID:36048923)
- Nicotiana benthamiana: ROQ1, Disease resistance protein Roq1 (A0A290U7C4; physiological direction left-to-right; experimental; PMID:36048923)
- Brachypodium distachyon (Purple false brome) (Trachynia distachya): BRADI_1g24377v3, Probable 2' cyclic ADP-D-ribose synthase BdTIR (I1GTC2; curator inference; PMID:36174646)
- Brucella abortus (strain 2308): btp1, Probable 2' cyclic ADP-D-ribose synthase TcpB (Q2YPC4; by similarity)
- Brucella melitensis biotype 1 (strain ATCC 23456 / CCUG 17765 / NCTC 10094 / 16M): tcpB, Probable 2' cyclic ADP-D-ribose synthase TcpB (Q8YF53; curator inference; PMID:29395922)
- Brucella melitensis biotype 2 (strain ATCC 23457): tcpB, Probable 2' cyclic ADP-D-ribose synthase TcpB (C0RGW8; by similarity)
- Methanobrevibacter olleyae: tcpO, Probable 2' cyclic ADP-D-ribose synthase TcpO (A0A1I4KS07; physiological direction left-to-right; by similarity)

Literature: PMID:36174646, PMID:36048923
